RHEA:86487: (7Z)-hexadecenoyl-CoA + O2 = (2E,7Z)-hexadecadienoyl-CoA + H2O2

Left side:
- (7Z)-hexadecenoyl-CoA [(7Z)-hexadecenoyl-CoA(4−)]: CHEBI:87698; formula C37H60N7O17P3S, charge -4; SMILES CCCCCCCC/C=C\CCCCCC(=O)SCCNC(=O)CCNC(=O)[C@H](O)C(C)(C)COP(=O)([O-])OP(=O)([O-])OC[C@H]1O[C@@H](n2cnc3c(N)ncnc32)[C@H](O)[C@@H]1OP(=O)([O-])[O-]
- O2 [dioxygen]: CHEBI:15379; formula O2, charge 0; SMILES O=O
Right side:
- (2E,7Z)-hexadecadienoyl-CoA [(2E,7Z)-hexadecadienoyl-CoA(4−)]: CHEBI:87717; formula C37H58N7O17P3S, charge -4; SMILES CCCCCCCC/C=C\CCC/C=C/C(=O)SCCNC(=O)CCNC(=O)[C@H](O)C(C)(C)COP(=O)([O-])OP(=O)([O-])OC[C@H]1O[C@@H](n2cnc3c(N)ncnc32)[C@H](O)[C@@H]1OP(=O)([O-])[O-]
- H2O2 [hydrogen peroxide]: CHEBI:16240; formula H2O2, charge 0; SMILES OO
Reaction SMILES (left to right): CCCCCCCC/C=C\CCCCCC(=O)SCCNC(=O)CCNC(=O)[C@H](O)C(C)(C)COP(=O)([O-])OP(=O)([O-])OC[C@H]1O[C@@H](N2C=NC3=C2N=CN=C3N)[C@H](O)[C@@H]1OP(=O)([O-])[O-].O=O>>CCCCCCCC/C=C\CCC/C=C/C(=O)SCCNC(=O)CCNC(=O)[C@H](O)C(C)(C)COP(=O)([O-])OP(=O)([O-])OC[C@H]1O[C@@H](N2C=NC3=C2N=CN=C3N)[C@H](O)[C@@H]1OP(=O)([O-])[O-].[H]OO[H]
Status: approved, chemically balanced.
Comment: Inferred from experimental evidence in parent RHEA:78851.
Specific form of: a long-chain 2,3-saturated fatty acyl-CoA + O2 = a long-chain (2E)-enoyl-CoA + H2O2 (RHEA:78851)

Enzymes curated in Swiss-Prot (7 proteins, 7 organisms):
- Bos taurus (Bovine): ACOX1, Peroxisomal acyl-coenzyme A oxidase 1 (Q3SZP5; physiological direction left-to-right; by similarity)
- Cavia porcellus (Guinea pig): ACOX1, Peroxisomal acyl-coenzyme A oxidase 1 (Q9Z1N0; physiological direction left-to-right; by similarity)
- Homo sapiens (Human): ACOX1, Peroxisomal acyl-coenzyme A oxidase 1 (Q15067; physiological direction left-to-right; curator inference; PMID:17458872, PMID:17603022, PMID:20195242)
- Mus musculus (Mouse): Acox1, Peroxisomal acyl-coenzyme A oxidase 1 (Q9R0H0; physiological direction left-to-right; by similarity)
- Phascolarctos cinereus (Koala): ACOX1, Peroxisomal acyl-coenzyme A oxidase 1 (Q8HYL8; physiological direction left-to-right; by similarity)
- Pongo abelii (Sumatran orangutan) (Pongo pygmaeus abelii): ACOX1, Peroxisomal acyl-coenzyme A oxidase 1 (Q5RC19; physiological direction left-to-right; by similarity)
- Rattus norvegicus (Rat): Acox1, Peroxisomal acyl-coenzyme A oxidase 1 (P07872; physiological direction left-to-right; by similarity)

Literature: PMID:35951481
